SSH3 (slingshot protein phosphatase 3)
Homo sapiens, DEPOD

Protein substrates and sites (1):
- CFL1 (cofilin 1): Ser-3 (in vitro and in vivo); PMID 14531860
